Organism: Homo sapiens
Source: PhosphoSitePlus regulatory sites

Modified sites with a known effect (5):
- S296 phosphorylation: KQRRSIIsPNFSFMG | domain DSPc | function: protein degradation; molecular association, regulation | protein binding: SKP2 (induced) | note: MKP-1 is a substrate for Skp2 ligase | PMID 16286470
- S323 phosphorylation: HCSAEAGsPAMAVLD | function: protein degradation; molecular association, regulation | protein binding: SKP2 (induced) | note: MKP-1 is a substrate for Skp2 ligase | PMID 16286470
- S334 phosphorylation: AVLDRGTsTTTVFNF | function: protein degradation; ubiquitination; phosphorylation | process: signaling pathway regulation | note: induces phosphorylation of IRS-1 subsequently inhibiting phosphorylation of AKT, regulates P38-Jnk pathway | PMID 25799226
- S359 phosphorylation: SALSYLQsPITTSPS | function: protein stabilization | PMID 10617468; 25204653
- S364 phosphorylation: LQSPITTsPSC____ | function: protein stabilization | PMID 10617468; 25204653

Protein: DUSP1 (dual specificity phosphatase 1)
Protein type: EC 3.1.3.16; EC 3.1.3.48; Motility/polarity/chemotaxis; PHOSPHATASE; Protein phosphatase, dual-specificity
UniProt: P28562
